caseargrewiin F
Homo sapiens, Comparative Toxicogenomics Database, MeSH C546626

Caseargrewiin F results in increased activity of protein:
- CASP8, CASP9 (PMID 25452174)

Effects on cell and tissue processes:
- caseargrewiin F results in increased negative regulation of mitochondrial membrane potential, in HL-60 Cells (PMID 25452174)
- caseargrewiin F results in increased positive regulation of apoptotic DNA fragmentation, in HL-60 Cells (PMID 25452174)
- caseargrewiin F results in increased positive regulation of apoptotic process, in HL-60 Cells (PMID 25452174)
- caseargrewiin F results in increased positive regulation of cell death, in Breast, Cell Line, Tumor (PMID 25452174)
- caseargrewiin F results in increased positive regulation of cell death, in Prostate, Cell Line, Tumor (PMID 25452174)
- caseargrewiin F results in increased positive regulation of cell death, in Leukocytes, Mononuclear, Cells, Cultured (PMID 25452174)
- caseargrewiin F results in decreased positive regulation of DNA biosynthetic process, in HL-60 Cells (PMID 25452174)
- caseargrewiin F results in increased regulation of cell cycle, in HL-60 Cells (PMID 25452174)
